A KEGG ortholog group

[Functional classification]
  KEGG Orthology (KO) > Brite Hierarchies > Protein families: signaling and cellular processes > Transporters
  Transporters > Other transporters > Pores ion channels

The ortholog described above: calcium homeostasis modulator protein 2/4/5/6
KEGG ortholog K19739
Symbol: CALHM2S

[Genes in model organisms]
  Homo sapiens (human): CALHM4, CALHM5, CALHM6, CALHM2
  Mus musculus (house mouse): Calhm2
  Rattus norvegicus (rat): Calhm2, Calhm6, Calhm5, Calhm4
  Danio rerio (zebrafish): calhm2.1, calhm2.2

[Cross-references]
  TC: 1.A.84.1.2

[References]
  Dreses-Werringloer U et al. A polymorphism in CALHM1 influences Ca2+ homeostasis, Abeta levels, and Alzheimer's disease risk. Cell 133:1149-61 (2008) doi:10.1016/j.cell.2008.05.048
